Organism: Schizosaccharomyces pombe (strain 972 / ATCC 24843) (Fission yeast)

Sub-pathway: L-asparagine from L-aspartate (L-Gln route)
Step 1 of 1: Probable asparagine synthetase [glutamine-hydrolyzing], gene asn1, UniProt P78753, EC 6.3.5.4
  L-aspartate + L-glutamine + ATP + H2O = L-asparagine + L-glutamate + AMP + diphosphate + H(+) [RHEA:12228]
  Location: Cytoplasm. Nucleus

Pathway: L-asparagine biosynthesis (amino-acid biosynthesis) in Schizosaccharomyces pombe (strain 972 / ATCC 24843) (Fission yeast).
